The Adiponectin (Adiponectin) Family (TC 8.A.94)
================================================

Transporter Classification Database family. Class 8: Accessory Factors Involved in Transport; subclass 8.A: Auxiliary transport proteins.

The Adiponectin (Adiponectin) Family

Adiponectin is an important adipokine involved in the control of fat metabolism and insulin sensitivity, with direct anti-diabetic, anti-atherogenic and anti-inflammatory activities (Yamauchi et al. 2001). It stimulates AMPK phosphorylation and activation in the liver and skeletal muscle, enhancing glucose utilization and fatty-acid consumption. It antagonizes TNF-alpha by negatively regulating its expression in various tissues such as liver and macrophages, and also by counteracting its effects. It inhibits endothelial NF-kappa-B signaling through a cAMP-dependent pathway. It may also play a role in cell growth, angiogenesis and tissue remodeling by binding and sequestering various growth factors with distinct binding affinities, depending on the type of complex, LMW, MMW or HMW (Yamauchi et al. 2001)

Obesity is a major risk factor for liver fibrosis, associated with low levels of adiponectin. Adiponectin has antifibrogenic activity protecting from liver fibrosis, which is mainly driven by activated hepatic stellate cells (HSC). Aquaporins allow the movement of water and, in cases of aquaglyceroporins (AQPs), of glycerol that is needed in quiescent HSC for lipogenesis. Expression of various AQPs in liver is altered by obesity. Tardelli et al. 2017 identified obesity-associated factors that are related to HSC AQP expressional activation and lipid storage. Correlations between serum adipokine levels and hepatic AQP gene expression were analyzed from a cohort of obese patients. AQP and fibrotic gene expression was determined in a HSC line (LX2) and in a hepatocyte cell line (HepG2) after stimulation with adiponectin using quantitative real-time polymerase chain reaction. It was found that serum adiponectin correlated with liver AQP3, AQP7, AQP9 gene expression. In vitro, adiponectin induced upregulation of AQP3 gene and AQP3 protein expression in human HSCs, but not in hepatocytes, while AQP7, AQP9 remained undetectable. Accordingly, HSC stimulated with adiponectin increased glycerol uptake, lipogenic gene expression, and lipid storage while downregulating activation/fibrosis markers. Thus, adiponectin is a potent inhibitor of HSC activation and induces AQPs expression.